Cyanoamino acid metabolism in Nitrosomonas europaea
Subsystem of Canto-Encalada2022-FBA of simultaneous degradation of ammonia and pollutants (BioModels BIOMD0000001061), a genome-scale metabolic model of Nitrosomonas europaea. It holds 1 reaction and 1 gene.
The model assigns no subsystems; reactions are grouped by the KEGG pathway of their KEGG reaction, so a group may be only a fragment of its pathway.

1. Glycine hydroxymethyltransferase, reversible, EC 2.1.2.1
   L-Serine + 5,6,7,8-Tetrahydrofolate ⇌ Glycine + H2O + 5,10-Methylenetetrahydrofolate  (cytosol)
   Genes: ALW85_RS07500
   Rhea 15481, 15482; KEGG R00945; MetaNetX MNXR100142